MNXR151243: rll_530

Reaction: PMF (MNXM01) [side 1] + cysteine (MNXM738067) [side 1] = PMF (MNXM01) [side 2] + L-cysteine (MNXM738068) [side 2]
Mass and charge balanced. Transport between compartments.
Compounds:
- PMF (MNXM01; mnx:PMF), H, charge 1, SMILES [H+]
- cysteine (MNXM738067; chebi:15356), C3H7NO2S, charge 0, SMILES NC(CS)C(=O)O
- L-cysteine (MNXM738068; chebi:35235), C3H7NO2S, charge 0, SMILES [NH3+][C@@H](CS)C(=O)[O-]

The same reaction in each source database:
- ModelSEED rxn11324 (rll_530): H+ [outside] + Cysteine [outside] = H+ [inside] + L-Cysteine [inside]
